A compound

## Properties
  Formula: C20H21FN4O2
  Exact mass: 368.1649
  Mol weight: 368.40

## Classification
  Narcotics and psychotropics in Japan [br08308.html] > Narcotics by Cabinet Order Article 1 (163 substances)

Name of this compound: AB-FUBINACA
KEGG compound C22703
Also called: N-[(2S)-1-Amino-3-methyl-1-oxobutan-2-yl]-1-(4-fluorobenzyl)-1H-indazole-3-carboxamide

## Cross-references
  CAS: 1185282-01-2
  PubChem: 497620058
